A human disease entry

Genes
* (COXPD1) GFM1 (G elongation factor mitochondrial 1)
* (COXPD2) MRPS16 (mitochondrial ribosomal protein S16)
* (COXPD3) TSFM (Ts translation elongation factor, mitochondrial)
* (COXPD4) TUFM (Tu translation elongation factor, mitochondrial)
* (COXPD5) MRPS22 (mitochondrial ribosomal protein S22)
* (COXPD6) AIFM1 (apoptosis inducing factor mitochondria associated 1)
* (COXPD7) MTRFR (mitochondrial translation release factor in rescue)
* (COXPD8) AARS2 (alanyl-tRNA synthetase 2, mitochondrial)
* (COXPD9) MRPL3 (mitochondrial ribosomal protein L3)
* (COXPD10) MTO1 (mitochondrial tRNA translation optimization 1)
* (COXPD11) RMND1 (required for meiotic nuclear division 1 homolog)
* (COXPD12) EARS2 (glutamyl-tRNA synthetase 2, mitochondrial)
* (COXPD13) PNPT1 (polyribonucleotide nucleotidyltransferase 1)
* (COXPD14) FARS2 (phenylalanyl-tRNA synthetase 2, mitochondrial)
* (COXPD15) MTFMT (mitochondrial methionyl-tRNA formyltransferase)
* (COXPD16) MRPL44 (mitochondrial ribosomal protein L44)
* (COXPD17) ELAC2 (elaC ribonuclease Z 2)
* (COXPD18) SFXN4 (sideroflexin 4)
* (COXPD19) LYRM4 (LYR motif containing 4)
* (COXPD20) VARS2 (valyl-tRNA synthetase 2, mitochondrial)
* (COXPD21) TARS2 (threonyl-tRNA synthetase 2, mitochondrial)
* (COXPD22) ATP5F1A (ATP synthase F1 subunit alpha)
* (COXPD23) GTPBP3 (GTP binding protein 3, mitochondrial)
* (COXPD24) NARS2 (asparaginyl-tRNA synthetase 2, mitochondrial)
* (COXPD25) MARS2 (methionyl-tRNA synthetase 2, mitochondrial)
* (COXPD26) TRMT5 (tRNA methyltransferase 5)
* (COXPD27) CARS2 (cysteinyl-tRNA synthetase 2, mitochondrial)
* (COXPD28) SLC25A26 (solute carrier family 25 member 26)
* (COXPD29) TXN2 (thioredoxin 2)
* (COXPD30) TRMT10C (tRNA methyltransferase 10C, mitochondrial RNase P subunit)
* (COXPD31) MIPEP (mitochondrial intermediate peptidase)
* (COXPD32) MRPS34 (mitochondrial ribosomal protein S34)
* (COXPD33) C1QBP (complement C1q binding protein)
* (COXPD34) MRPS7 (mitochondrial ribosomal protein S7)
* (COXPD35) TRIT1 (tRNA isopentenyltransferase 1)
* (COXPD36) MRPS2 (mitochondrial ribosomal protein S2)
* (COXPD37) MICOS13 (mitochondrial contact site and cristae organizing system subunit 13)
* (COXPD38) MRPS14 (mitochondrial ribosomal protein S14)
* (COXPD39) GFM2 (GTP dependent ribosome recycling factor mitochondrial 2)
* (COXPD40) QRSL1 (glutaminyl-tRNA amidotransferase subunit QRSL1)
* (COXPD41) GATB (glutamyl-tRNA amidotransferase subunit B)
* (COXPD42) GATC (glutamyl-tRNA amidotransferase subunit C)
* (COXPD43) TIMM22 (translocase of inner mitochondrial membrane 22)
* (COXPD44) FASTKD2 (FAST kinase domains 2)
* (COXPD45) MRPL12 (mitochondrial ribosomal protein L12)
* (COXPD46) MRPS23 (mitochondrial ribosomal protein S23)
* (COXPD47) MRPS28 (mitochondrial ribosomal protein S28)
* (COXPD48) NSUN3 (NOP2/Sun RNA methyltransferase 3)
* (COXPD49) MIEF2 (mitochondrial elongation factor 2)
* (COXPD50) MRPS25 (mitochondrial ribosomal protein S25)
* (COXPD51) PTCD3 (pentatricopeptide repeat domain 3)
* (COXPD52) NFS1 (NFS1 cysteine desulfurase)
* (COXPD53) C2orf69 (chromosome 2 open reading frame 69)
* (COXPD54) PRORP (protein only RNase P catalytic subunit)
* (COXPD55) POLRMT (RNA polymerase mitochondrial)
* (COXPD56) TAMM41 (TAM41 mitochondrial translocator assembly and maintenance homolog)
* (COXPD57) CRLS1 (cardiolipin synthase 1)
* (COXPD58) TEFM (transcription elongation factor, mitochondrial)
* (COXPD59) MRPL39 (mitochondrial ribosomal protein L39)
* (COXPD60) MRPL49 (mitochondrial ribosomal protein L49)

Pathways
* Aminoacyl-tRNA biosynthesis (hsa00970)
* Ribosome (hsa03010)

The disease described above: Combined oxidative phosphorylation deficiency
KEGG disease H00891
Category: Inherited metabolic disorder, Mitochondrial disease

Combined oxidative phosphorylation deficiency (COXPD) is a group of multisystem disorders with variable manifestations resulting from a defect in the mitochondrial oxidative phosphorylation system. It has been reported that the mutations in the ribosomal protein gene (MRPS) cause severe antenatal-onset infantile disease. The patients with COXPD caused by mutations in mitochondrial translation elongation factor genes (GFM1, GFM2, TUFM, TSFM and C12orf65) have also been reported.

Parent group
* Mitochondrial disease

Classification
* Human diseases in ICD-11 classification > 05 Endocrine, nutritional or metabolic diseases > Metabolic disorders > Inborn errors of metabolism > 5C53  Inborn errors of energy metabolism

Cross-references
* ICD-11: 5C53.2Y
* MeSH: C563797 C566468 C566467 C565690 C567126
* OMIM: 609060 610498 610505 610678 611719 300816 613559 614096 614582 614702 614922 614924 614932 614946 614947 615395 615440 615578 615595 615917 615918 616045 616198 616239 616430 616539 616672 616794 616811 616974 617228 617664 617713 617872 617873 617950 618329 618378 618397 618835 618838 618839 618851 618855 618951 618952 618958 619012 619024 619025 619057 619386 619423 619737 619743 620139 620167 620451 620646 621195

References
* Kemp JP et al. Nuclear factors involved in mitochondrial translation cause a subgroup of combined respiratory chain deficiency. Brain 134:183-95 (2011) PMID:21169334 [COXPD1-4]
* Miller C et al. Defective mitochondrial translation caused by a ribosomal protein (MRPS16) mutation. Ann Neurol 56:734-8 (2004) PMID:15505824 [COXPD2]
* Smeitink JA et al. Distinct clinical phenotypes associated with a mutation in the mitochondrial translation elongation factor EFTs. Am J Hum Genet 79:869-77 (2006) PMID:17033963 [COXPD3]
* Valente L et al. Infantile encephalopathy and defective mitochondrial DNA translation in patients with mutations of mitochondrial elongation factors EFG1 and EFTu. Am J Hum Genet 80:44-58 (2007) PMID:17160893 [COXPD4]
* Saada A et al. Antenatal mitochondrial disease caused by mitochondrial ribosomal protein (MRPS22) mutation. J Med Genet 44:784-6 (2007) PMID:17873122 [COXPD5]
* Ghezzi D et al. Severe X-linked mitochondrial encephalomyopathy associated with a mutation in apoptosis-inducing factor. Am J Hum Genet 86:639-49 (2010) PMID:20362274 [COXPD6]
* Antonicka H et al. Mutations in C12orf65 in patients with encephalomyopathy and a mitochondrial translation defect. Am J Hum Genet 87:115-22 (2010) PMID:20598281 [COXPD7]
* Taylor RW et al. Use of whole-exome sequencing to determine the genetic basis of multiple mitochondrial respiratory chain complex deficiencies. JAMA 312:68-77 (2014) PMID:25058219 [COXPD8-17]
* Galmiche L et al. Exome sequencing identifies MRPL3 mutation in mitochondrial cardiomyopathy. Hum Mutat 32:1225-31 (2011) PMID:21786366 [COXPD9]
* Steenweg ME et al. Leukoencephalopathy with thalamus and brainstem involvement and high lactate 'LTBL' caused by EARS2 mutations. Brain 135:1387-94 (2012) PMID:22492562 [COXPD12]
* Vedrenne V et al. Mutation in PNPT1, which encodes a polyribonucleotide nucleotidyltransferase, impairs RNA import into mitochondria and causes respiratory-chain deficiency. Am J Hum Genet 91:912-8 (2012) PMID:23084291 [COXPD13]
* Almalki A et al. Mutation of the human mitochondrial phenylalanine-tRNA synthetase causes infantile-onset epilepsy and cytochrome c oxidase deficiency. Biochim Biophys Acta 1842:56-64 (2014) PMID:24161539 [COXPD14]
* Neeve VC et al. Clinical and functional characterisation of the combined respiratory chain defect in two sisters due to autosomal recessive mutations in MTFMT. Mitochondrion 13:743-8 (2013) PMID:23499752 [COXPD15]
* Carroll CJ et al. Whole-exome sequencing identifies a mutation in the mitochondrial ribosome protein MRPL44 to underlie mitochondrial infantile cardiomyopathy. J Med Genet 50:151-9 (2013) PMID:23315540 [COXPD16]
* Haack TB et al. ELAC2 mutations cause a mitochondrial RNA processing defect associated with hypertrophic cardiomyopathy. Am J Hum Genet 93:211-23 (2013) PMID:23849775 [COXPD17]
* Hildick-Smith GJ et al. Macrocytic anemia and mitochondriopathy resulting from a defect in sideroflexin 4. Am J Hum Genet 93:906-14 (2013) PMID:24119684 [COXPD18]
* Lim SC et al. Mutations in LYRM4, encoding iron-sulfur cluster biogenesis factor ISD11, cause deficiency of multiple respiratory chain complexes. Hum Mol Genet 22:4460-73 (2013) PMID:23814038 [COXPD19]
* Diodato D et al. VARS2 and TARS2 mutations in patients with mitochondrial encephalomyopathies. Hum Mutat 35:983-9 (2014) PMID:24827421 [COXPD20_21]
* Lieber DS et al. Targeted exome sequencing of suspected mitochondrial disorders. Neurology 80:1762-70 (2013) PMID:23596069 [COXPD22]
* Kopajtich R et al. Mutations in GTPBP3 cause a mitochondrial translation defect associated with hypertrophic cardiomyopathy, lactic acidosis, and encephalopathy. Am J Hum Genet 95:708-20 (2014) PMID:25434004 [COXPD23]
* Sofou K et al. Whole exome sequencing reveals mutations in NARS2 and PARS2, encoding the mitochondrial asparaginyl-tRNA synthetase and prolyl-tRNA synthetase, in patients with Alpers syndrome. Mol Genet Genomic Med 3:59-68 (2015) PMID:25629079 [COXPD24_25]
* Webb BD et al. Novel, compound heterozygous, single-nucleotide variants in MARS2 associated with developmental delay, poor growth, and sensorineural hearing loss. Hum Mutat 36:587-92 (2015) PMID:25754315 [COXPD25]
* Powell CA et al. TRMT5 Mutations Cause a Defect in Post-transcriptional Modification of Mitochondrial tRNA Associated with Multiple Respiratory-Chain Deficiencies. Am J Hum Genet 97:319-28 (2015) PMID:26189817 [COXPD26]
* Coughlin CR 2nd et al. Mutations in the mitochondrial cysteinyl-tRNA synthase gene, CARS2, lead to a severe epileptic encephalopathy and complex movement disorder. J Med Genet 52:532-40 (2015) PMID:25787132 [COXPD27]
* Kishita Y et al. Intra-mitochondrial Methylation Deficiency Due to Mutations in SLC25A26. Am J Hum Genet 97:761-8 (2015) PMID:26522469 [COXPD28]
* Holzerova E et al. Human thioredoxin 2 deficiency impairs mitochondrial redox homeostasis and causes early-onset neurodegeneration. Brain 139:346-54 (2016) PMID:26626369 [COXPD29]
* Metodiev MD et al. Recessive Mutations in TRMT10C Cause Defects in Mitochondrial RNA Processing and Multiple Respiratory Chain Deficiencies. Am J Hum Genet 98:993-1000 (2016) PMID:27132592 [COXPD30]
* Eldomery MK et al. MIPEP recessive variants cause a syndrome of left ventricular non-compaction, hypotonia, and infantile death. Genome Med 8:106 (2016) PMID:27799064 [COXPD31]
* Lake NJ et al. Biallelic Mutations in MRPS34 Lead to Instability of the Small Mitoribosomal Subunit and Leigh Syndrome. Am J Hum Genet 101:239-254 (2017) PMID:28777931 [COXPD32]
* Feichtinger RG et al. Biallelic C1QBP Mutations Cause Severe Neonatal-, Childhood-, or Later-Onset Cardiomyopathy Associated with Combined Respiratory-Chain Deficiencies. Am J Hum Genet 101:525-538 (2017) PMID:28942965 [COXPD33]
* Zeharia A et al. Mitochondrial hepato-encephalopathy due to deficiency of QIL1/MIC13 (C19orf70), a MICOS complex subunit. Eur J Hum Genet 24:1778-1782 (2016) PMID:27485409 [COXPD37]
* Friederich MW et al. Pathogenic variants in glutamyl-tRNA(Gln) amidotransferase subunits cause a lethal mitochondrial cardiomyopathy disorder. Nat Commun 9:4065 (2018) PMID:30283131 [COXPD40_41_42]
* Bugiardini E et al. MRPS25 mutations impair mitochondrial translation and cause encephalomyopathy. Hum Mol Genet 28:2711-2719 (2019) PMID:31039582 [COXPD50]
* Borna NN et al. Mitochondrial ribosomal protein PTCD3 mutations cause oxidative phosphorylation defects with Leigh syndrome. Neurogenetics 20:9-25 (2019) PMID:30607703 [COXPD51]
* Farhan SM et al. Exome sequencing identifies NFS1 deficiency in a novel Fe-S cluster disease, infantile mitochondrial complex II/III deficiency. Mol Genet Genomic Med 2:73-80 (2014) PMID:24498631 [COXPD52]
* Lausberg E et al. C2orf69 mutations disrupt mitochondrial function and cause a multisystem human disorder with recurring autoinflammation. J Clin Invest 131:143078 (2021) PMID:33945503 [COXPD53]
* Hochberg I et al. Bi-allelic variants in the mitochondrial RNase P subunit PRORP cause mitochondrial tRNA processing defects and pleiotropic multisystem presentations. Am J Hum Genet 108:2195-2204 (2021) PMID:34715011 [COXPD54]
* Olahova M et al. POLRMT mutations impair mitochondrial transcription causing neurological disease. Nat Commun 12:1135 (2021) PMID:33602924 [COXPD55]
* Thompson K et al. Biallelic variants in TAMM41 are associated with low muscle cardiolipin levels, leading to neonatal mitochondrial disease. HGG Adv 3:100097 (2022) PMID:35321494 [COXPD56]
* Lee RG et al. Deleterious variants in CRLS1 lead to cardiolipin deficiency and cause an autosomal recessive multi-system mitochondrial disease. Hum Mol Genet 31:3597-3612 (2022) PMID:35147173 [COXPD57]
* Van Haute L et al. TEFM variants impair mitochondrial transcription causing childhood-onset neurological disease. Nat Commun 14:1009 (2023) PMID:36823193 [COXPD58]
* Amarasekera SSC et al. Multi-omics identifies large mitoribosomal subunit instability caused by pathogenic MRPL39 variants as a cause of pediatric onset mitochondrial disease. Hum Mol Genet 32:2441-2454 (2023) PMID:37133451 [COXPD59]
* Thomas HB et al. Bi-allelic variants in MRPL49 cause variable clinical presentations, including sensorineural hearing loss, leukodystrophy, and ovarian insufficiency. Am J Hum Genet 112:952-962 (2025) PMID:40043708 [COXPD60]
